The metabolic pathway of sanguinarine and chelerythrine
Modulation of benzylisoquinoline alkaloid biosynthesis by overexpression berberine bridge enzyme in Macleaya cordata. Peng Huang, et al. Sci Rep. 2018;8:17988. PMC6301961, F1

The metabolic pathway of sanguinarine and chelerythrine. Berberine bridge enzyme (BBE) was studied in this work. 6OMT, norcoclaurine 6-O-methyltransferase; CNMT, coclaurine-N-methyltransferase; NMCH, N-methylcoclaurine hydroxylase; 4OMT, 4′-O-methyltransferase; BBE, berberine bridge enzyme; CFS, cheilanthifoline synthase; SPS, stylopine synthase; TNMT, tetrahydroprotoberberine cis-N-methyltransferase; MSH, (S)-cis-N-methylstylopine 14-hydroxylase, P6H, protopine 6-hydroxylase; DBOX, dihydrobenzophenanthridine oxidase; TDC, (S)-canadine synthase; SMT, (S)-scoulerine 9-O- methyltransferase.
